Caption: Opposing regulatory roles of Src family kinases (SFK), Ras, and mTORC1 signaling and of the Wnt‐β‐catenin signaling pathway in intestinal epithelial cell (IEC) homeostasis and their relation to intestinal tumorigenesis. ISC, intestinal stem cell; RPTK, receptor protein tyrosine kinase; TA, transient amplifying.
Paper: Roles of Src family kinase, Ras, and mTOR signaling in intestinal epithelial homeostasis and tumorigenesis. Takashi Matozaki, et al. Cancer Sci. 2021 Jan;112(1):16-21. PMC7780047, F4
Pathway figure: Opposing regulatory roles of Src family kinases (SFK), Ras, and mTORC1 signaling and of the Wnt‐B‐catenin signaling pathway in intestinal epithelial cell (IEC) homeostasis and their relation to intestinal tumorigenesis
